2-sulfoxymethylfuran
Homo sapiens, Comparative Toxicogenomics Database, MeSH C000597570

Interactions in context:
- SULT1A1 protein results in increased chemical synthesis of 2-sulfoxymethylfuran (PMID 25053625)
